Candidate Homo sapiens genes, from OCR of the figure and alias matching: PI3, PTEN, PDK1

Caption: Modification of PtdIns Mediated by PI3K, PTEN, SHIP, INPP4 and the PI3K signaling pathway in cancer: The phosphorylated state of inositol lipids inserted in the cell membrane is controlled by inositol kinase and phosphatase enzymes. As proposed in “The Two PIP hypothesis” [], the presence of both PI(3,4,5)P3 and PI(3,4)P2 at the membrane triggers downstream signaling events that more effectively promote cancer cell survival. Downstream targets of AKT are both pro-survival (activation of mTORC1, RAF) and anti-apoptotic (inhibition of GSK-3, FOXO) permitting increased cancer cell survival and proliferation.
Paper: Targeting SHIP1 and SHIP2 in Cancer. Chiara Pedicone, et al. Cancers (Basel). 2021 Feb;13(4):890. PMC7924360, F1
Pathway figure: Modification of PtdIns Mediated by PI3K, PTEN, SHIP, INPP4 and the PI3K signaling pathway in cancer: The phosphorylated state of inositol lipids inserted in the cell membrane is controlled by inositol kinase and phosphatase enzymes
